Ortholog: cullin-associated NEDD8-dissociated protein 1
KEGG ortholog K17263
Symbol: CAND1, TIP120A

Functional classification:
  KEGG Orthology (KO) > Brite Hierarchies > Protein families: genetic information processing > Ubiquitin system
  KEGG Orthology (KO) > Brite Hierarchies > Protein families: signaling and cellular processes > Exosome
  Ubiquitin system > Ubiquitin ligases (E3) > Multi subunit type E3 > Multi subunit type E3 associated proteins
  Exosome > Exosomal proteins > Exosomal proteins of haemopoietic cells  (B-cell, T-cell, DC-cell, reticulocyte, and mast cell)

Genes in model organisms:
  Homo sapiens (human): CAND1
  Mus musculus (house mouse): Cand1
  Drosophila melanogaster (fruit fly): Cand1
  Caenorhabditis elegans (nematode): cand-1
  Arabidopsis thaliana (thale cress): CAND1
  Rattus norvegicus (rat): Cand1
  Danio rerio (zebrafish): cand1
  Schizosaccharomyces pombe (fission yeast): knd1
  Oryza sativa japonica (Japanese rice): 4328423

References:
  Liu J et al. NEDD8 modification of CUL1 dissociates p120(CAND1), an inhibitor of CUL1-SKP1 binding and SCF ligases. Mol Cell 10:1511-8 (2002) doi:10.1016/S1097-2765(02)00783-9
